SLC2A5 (Homo sapiens): relations recorded in Comparative Toxicogenomics Database
Gene-to-gene relations here were derived automatically, often by joining two papers through a shared chemical. They need not mean that one gene acts on the other.

SLC2A5 has its expression controlled by INS [PMID 28628672].
SLC2A5 has its state changed by AGL [PMID 12820898, 24700805]; AHR [PMID 8738555, 12820898]; DEK [PMID 12820898, 28558019]; ESR1 [PMID 12820898, 31520823]; FAM66C [PMID 12820898, 34418280]; FGF21 [PMID 12820898, 15902306]; G3BP1 [PMID 12820898, 35945655]; HNF1B [PMID 12820898, 32623698]; IGF1 [PMID 12820898, 29330302]; INS [PMID 3511099, 7956951, 8725009, 8895337, 9589670, 11162573 and 20 more]; KCND2 [PMID 12820898, 34418280]; LPL [PMID 12820898, 20628023]; MIR23B [PMID 12820898, 34418280]; NAT2 [PMID 12820898]; NR0B2 [PMID 12820898, 22062806]; NR1I2 [PMID 12820898, 24204015, 26616219]; NUPR1 [PMID 12820898, 16822955]; PKM [PMID 12820898, 22574221]; PON2 [PMID 12820898, 16185677]; PPARA [PMID 12820898, 20404010]; PPARG [PMID 12820898, 32623698]; RBP4 [PMID 12820898, 31228551]; RETN [PMID 12820898, 14671216]; RNASEL [PMID 12820898, 24651439]; SGK2 [PMID 12820898, 24204015].
SLC2A5 has its state changed by SLC2A1 [PMID 12820898, 21265952, 23615963]; SLC5A1 [PMID 12820898, 23927891]; SORD [PMID 12820898, 32367058]; TNF [PMID 7956951, 12820898, 20943792]; YWHAZ [PMID 12820898, 35945655].
SLC2A5 is affected by (-)-demecolcine [PMID 23649840]; 3',5'-cyclic AMP [PMID 8554516, 12820898]; 3-isobutyl-1-methyl-7H-xanthine [PMID 28628672]; 4,4'-sulfonyldiphenol [PMID 27685785, 30616060, 33297965]; Arsenic Trioxide [PMID 17961207, 22214486]; FREE Fe [PMID 16629162, 20368581]; Glucose [PMID 8048533, 8554516, 12820898, 12937289]; Iron [PMID 16629162, 20368581]; N-[2-(4-bromocinnamylamino)ethyl]isoquinoline-5-sulfonamide [PMID 12820898]; Zinc deficiency [PMID 11717422, 22171008]; aflatoxin B1 [PMID 21641981]; all-trans-retinoic acid [PMID 15498508, 16054129, 16960373, 33167477]; amphotericin B [PMID 28534445]; benzo[a]pyrene [PMID 20064835, 27901495]; beta-naphthoflavone [PMID 32858204]; bisphenol A [PMID 28628672, 31601247, 34186270]; bisphenol F [PMID 34186270]; bucladesine [PMID 12820898]; calcitriol [PMID 16002434]; cisplatin [PMID 27594783]; colforsin daropate hydrochloride [PMID 12820898]; dexamethasone [PMID 28628672]; ethyl methanesulfonate [PMID 23649840]; formaldehyde [PMID 23649840, 27664576]; fructose [PMID 8048533, 8404647, 8554516, 9078534, 9124564, 9486174 and 18 more].
SLC2A5 is affected by fulvestrant [PMID 31601247]; hydroquinone [PMID 31256213]; indometacin [PMID 28628672]; levonorgestrel [PMID 19074003]; methamphetamine [PMID 20110187]; mirtazapine [PMID 16002093]; nickel atom [PMID 14575637, 25583101]; pioglitazone [PMID 30031879]; silicon dioxide [PMID 23806026]; sulforaphane [PMID 31838189]; tamibarotene [PMID 15498508]; testosterone undecanoate [PMID 19074003]; trichostatin A [PMID 14575637]; tris(2-butoxyethyl) phosphate [PMID 29024780]; valproic acid [PMID 29154799].
SLC2A5 is in a complex with PAIP2.